xanthosine 5'-phosphate phosphohydrolase
KEGG reaction R02719

Equation:
Xanthosine 5'-phosphate + H2O <=> Xanthosine + Orthophosphate

Compounds:
  H2O (C00001, H2O)
  Orthophosphate (C00009, H3PO4)
  Xanthosine 5'-phosphate (C00655, C10H13N4O9P)
  Xanthosine (C01762, C10H12N4O6)

Substrate-product pairs:
  Xanthosine 5'-phosphate / Xanthosine (RC00017)

Pathways:
  Purine metabolism (map00230)
  Metabolic pathways (map01100)
  Biosynthesis of secondary metabolites (map01110)
  Nucleotide metabolism (map01232)

Enzymes:
  5'-nucleotidase (EC 3.1.3.5)

Orthologs:
  5'-nucleotidase (K01081): human NT5C1B-RDH14, NT5C3B, NT5C2, NT5DC4, NT5C, NT5E, NT5C3A, NT5M, NT5C1A, NT5C1B
  5'-nucleotidase (nagD, K02566): E. coli umpH
  5'/3'-nucleotidase (surE, K03787): Arabidopsis AT1G72880, AT4G14930; E. coli umpG
  2',3'-cyclic-nucleotide 2'-phosphodiesterase / 3'-nucleotidase / 5'-nucleotidase (yfkN, K08693)
  5'-nucleotidase / UDP-sugar diphosphatase (ushA, K11751): E. coli ushA
  5'-nucleotidase (NT5E, CD73, K19970): human NT5E

Cross-references:
  RHEA: 28533
